Targeting the lncRNA-dependent noncanonical Hedgehog pathway by LNA in combination with classical Hedgehog pathway inhibitors
Unraveling the therapeutic potential of the LncRNA-dependent noncanonical Hedgehog pathway in cancer. Zhen Xing, et al. Mol Cell Oncol. 2015 Oct-Dec;2(4):e998900. PMC4905365, F1

Targeting the lncRNA-dependent noncanonical Hedgehog pathway by LNA in combination with classical Hedgehog pathway inhibitors. (A) Canonical activation of the GLI2 pathway occurs through Hedgehog (HH) ligands, such as binding of SHH to the PTCH receptor, followed by SMO activation, which induces GLI2 phosphorylation and nuclear translocation for binding to the downstream target genes. SMO inhibitors have been developed that target the canonical Hedgehog signaling pathway to treat some types of cancers; however, acquired resistance has occurred. In our studies we demonstrated that binding of the lncRNA BCAR4 to SNIP1 and PNUTS in the presence of CCL21 treatment releases the inhibitory activity of SNIP on p300-dependent histone acetylation. The resulting H3K18ac binds to PNUTS, which relieves inhibition of RNA Pol II via activation of the PP1 phosphatase. This mechanism activates a noncanonical hedgehog/GLI2 signaling pathway and may contribute to drug resistance in some types of cancers. (B) Depletion of BCAR4 by LNA significantly impairs breast cancer metastasis in vivo. We propose that a rational combination of SMO inhibitors and LNA targeting BCAR4 would be more efficacious for the treatment of some types of human cancer.

Text mining of the figure suggests these Homo sapiens genes: SMO, SHH, CCL21, RHOC, RHO, CIT, GLI2, BCAR4, POLI
